MNXR168735: reaction in the MetaNetX namespace

Reaction: NADH + H(+) + 7,8-dihydropteroate = (6S)-5,6,7,8-tetrahydropteroate + NAD(+)
Mass and charge balanced.
Compounds:
- NADH (MNXM10; chebi:57945), C21H27N7O14P2, charge -2, SMILES NC(=O)C1=CN([C@@H]2O[C@H](COP(=O)([O-])OP(=O)([O-])OC[C@H]3O[C@@H](N4C=NC5=C4N=CN=C5N)[C@H](O)[C@@H]3O)[C@@H](O)[C@H]2O)C=CC1
- H(+) (MNXM1; mnx:PROTON), H, charge 1, SMILES [H+]
- 7,8-dihydropteroate (MNXM722728; chebi:17839), C14H13N6O3, charge -1, SMILES NC1=NC2=C(N=C(CNC3=CC=C(C(=O)[O-])C=C3)CN2)C(=O)N1
- (6S)-5,6,7,8-tetrahydropteroate (MNXM83928; chebi:85414), C14H15N6O3, charge -1, SMILES NC1=NC2=C(N[C@@H](CNC3=CC=C(C(=O)[O-])C=C3)CN2)C(=O)N1
- NAD(+) (MNXM8; chebi:57540), C21H26N7O14P2, charge -1, SMILES NC(=O)C1=CC=C[N+]([C@@H]2O[C@H](COP(=O)([O-])OP(=O)([O-])OC[C@H]3O[C@@H](N4C=NC5=C4N=CN=C5N)[C@H](O)[C@@H]3O)[C@@H](O)[C@H]2O)=C1

The same reaction in each source database:
- Rhea 45744: (6S)-5,6,7,8-tetrahydropteroate + NAD(+) = 7,8-dihydropteroate + NADH + H(+)
